MNXR198067: (+)-sativene synthase

Reaction: diphosphate + (-)-sativene = (2E,6E)-farnesyl diphosphate
Mass and charge balanced.
EC numbers: 4.2.3.-; 4.2.3.129 ((+)-sativene synthase)

The same reaction in each source database:
- MetaCyc RXN-8601: (2E,6E)-farnesyl diphosphate => (+)-sativene + diphosphate
- Rhea 81539: (2E,6E)-farnesyl diphosphate = (-)-sativene + diphosphate
- ModelSEED rxn25028 ((+)-sativene synthase; RXN-8601.c): Farnesyldiphosphate = PPi + H+ + (+)-sativene
